Pathway: L-asparagine biosynthesis
Organism: Streptococcus agalactiae serotype III (strain NEM316)

Class: Amino-acid biosynthesis

Sub-pathway: L-asparagine from L-aspartate (ammonia route)
Step 1 of 1: Aspartate--ammonia ligase, gene asnA (gbs0497), UniProt Q8E6R5, EC 6.3.1.1
  L-aspartate + NH4(+) + ATP = L-asparagine + AMP + diphosphate + H(+) [RHEA:11372]
  Location: Cytoplasm
  Evidence for the pathway: by sequence model
